# Montanol
KEGG compound C09137

## Properties
* Formula: C21H36O4
* Exact mass: 352.2614
* Mol weight: 352.51

## Classification
* Phytochemical compounds > Terpenoids > Diterpenoids (C20) > Others

## Cross-references
* CAS: 71117-50-5
* PubChem: 11329
* ChEBI: 6991
* KNApSAcK: C00003457
* NIKKAJI: J19.537E
